# GDP-alpha-D-mannose:[alpha-D-Man-(1->3)-alpha-D-Man-(1->3)-alpha-D-Man-(1->2)-alpha-D-Man-(1->2)]n-alpha-D-Man-(1->3)-alpha-D-Man-(1->3)-alpha-D-Man-(1->3)-alpha-D-GlcNAc-diphospho-ditrans,octacis-undecaprenol 2-alpha-mannosyltransferase (configuration-retaining)
KEGG reaction R12525

[Equation]
2 GDP-mannose + [alpha-D-Man-(1->3)-alpha-D-Man-(1->3)-alpha-D-Man-(1->2)-alpha-D-Man-(1->2)]n-alpha-D-Man-(1->3)-alpha-D-Man-(1->3)-alpha-D-Man-(1->3)-alpha-D-GlcNAc-diphospho-ditrans,octacis-undecaprenol <=> 2 GDP + alpha-D-Man-(1->2)-alpha-D-Man-(1->2)-[alpha-D-Man-(1->3)-alpha-D-Man-(1->3)-alpha-D-Man-(1->2)-alpha-D-Man-(1->2)]n-alpha-D-Man-(1->3)-alpha-D-Man-(1->3)-alpha-D-Man-(1->3)-alpha-D-GlcNAc-diphospho-ditrans,octacis-undecaprenol

[Compounds]
* GDP (C00035, C10H15N5O11P2)
* GDP-mannose (C00096, C16H25N5O16P2)
* alpha-D-Man-(1->2)-alpha-D-Man-(1->2)-[alpha-D-Man-(1->3)-alpha-D-Man-(1->3)-alpha-D-Man-(1->2)-alpha-D-Man-(1->2)]n-alpha-D-Man-(1->3)-alpha-D-Man-(1->3)-alpha-D-Man-(1->3)-alpha-D-GlcNAc-diphospho-ditrans,octacis-undecaprenol (C20761, C93H155NO37P2(C24H40O20)n)
* [alpha-D-Man-(1->3)-alpha-D-Man-(1->3)-alpha-D-Man-(1->2)-alpha-D-Man-(1->2)]n-alpha-D-Man-(1->3)-alpha-D-Man-(1->3)-alpha-D-Man-(1->3)-alpha-D-GlcNAc-diphospho-ditrans,octacis-undecaprenol (C22229, C81H134NO26P2(C24H41O21)n)

[Enzymes]
* polymannosyl GlcNAc-diphospho-ditrans,octacis-undecaprenol 2,3-alpha-mannosylpolymerase (EC 2.4.1.371)
